# References for The Trp Cation Channel Auxiliary Subunit, InaF (InaF) Family (TC 8.A.135)

Chen, Z. and C. Montell. (2020). A Family of Auxiliary Subunits of the TRP Cation Channel Encoded by the Complex Locus. Genetics. [Epub: Ahead of Print]